EC 1.1.5.2: glucose 1-dehydrogenase (PQQ, quinone) (BRENDA) (part 2 of 8)

Substrates and products (continued):
- cellobiose + 2,6-dichlorophenolindolphenol -> ?; Acinetobacter calcoaceticus [Igarashi 2004a]
- cellobiose + 2,6-dichlorophenolindophenol -> ? + reduced 2,6-dichlorophenolindophenol (58% of the activity as compared to D-glucose); Pseudomonas taetrolens [Oh 2020]
- cellobiose + pyrroloquinoline quinone -> ? (70% of the activity with D-glucose); Acinetobacter calcoaceticus [Dokter 1986]
- cellobiose + ubiquinone -> ? (high activity); Acinetobacter calcoaceticus [Stredansky 2013]
- cellobiose + ubiquinone -> ? + ubiquinol; Acinetobacter calcoaceticus, Acinetobacter calcoaceticus L.M.D. 79.41 [Laurinavicius 2003]
- cellobiose + ubiquinone -> ? + ubiquinol (recombinant isozyme PQQGDH-B); Acinetobacter calcoaceticus [Yoshida 2002]
- D-allose + 2,6-dichlorophenolindophenol -> D-allono-1,5-lactone + reduced 2,6-dichlorophenolindophenol (85% activity compared to D-glucose); Sorangium cellulosum, Sorangium cellulosum So ce56 [Hofer 2011]
- D-allose + pyrroloquinoline quinone -> D-allono-1,5-lactone + pyrroloquinoline quinol; Acinetobacter calcoaceticus, Escherichia coli [Dokter 1987, Cozier 1999, Igarashi 1999]
- D-allose + ubiquinone -> ? (high activity); Acinetobacter calcoaceticus [Stredansky 2013]
- D-allose + ubiquinone -> ? + ubiquinol; Gluconobacter oxydans [Meyer 2013]
- D-arabinose + N-methylphenazonium methyl sulfate -> D-arabinono-1,5-lactone + ? (8.0% activity compared to D-glucose); Arthrobacter globiformis, Arthrobacter globiformis C224 [Xue 2015]
- D-cellobiose + 2,6-dichloroindophenol -> D-cellobiono-1,5-lactone + reduced 2,6-dichlorophenolindophenol; Pyrobaculum aerophilum [Sakuraba 2010]
- D-cellobiose + phenazine methosulfate -> D-cellobiono-1,5-lactone + reduced phenazine methosulfate; Thermus thermophilus [Kim 2016]
- D-fructose + 2,6-dichloroindophenol -> ? + reduced 2,6-dichlorophenolindophenol; Pyrobaculum aerophilum [Sakuraba 2010]
- D-fucose + N-ethylphenazonium ethyl sulfate -> 6-deoxy-D-galactono-1,5-lactone + ?; Acinetobacter calcoaceticus [Oubrie 1999b]
- D-fucose + oxidized N-methylphenazonium methyl sulfate -> 6-deoxy-D-galactono-1,5-lactone + reduced N-methylphenazonium methyl sulfate; Acinetobacter calcoaceticus [Oubrie 1999b]
- D-fucose + pyrrolquinoline quinone -> 6-deoxy-D-galactono-1,5-lactone + pyrroloquinoline quinol; Escherichia coli [Cozier 1999]
- D-fucose + ubiquinone -> ? + ubiquinol; Gluconobacter oxydans [Meyer 2013]
- D-galactose + 2,6-dichloroindophenol -> D-galactono-1,5-lactone + reduced 2,6-dichlorophenolindophenol; Pyrobaculum aerophilum [Sakuraba 2010]
- D-galactose + 2,6-dichlorophenolindolphenol -> D-galactono-1,5-lactone + ?; Acinetobacter calcoaceticus [Igarashi 2004a, Koh 2003, Igarashi 2004b]
- D-galactose + 2,6-dichlorophenolindophenol -> D-galactono-1,5-lactone + reduced 2,6-dichlorophenolindophenol (48% of the activity as compared to D-glucose); Pseudomonas taetrolens [Oh 2020]
- D-galactose + 2,6-dichlorophenolindophenol -> D-galactono-1,5-lactone + reduced 2,6-dichlorophenolindophenol (71% activity compared to D-glucose); Sorangium cellulosum, Sorangium cellulosum So ce56 [Hofer 2011]
- D-galactose + N-methylphenazonium methyl sulfate -> D-galactono-1,5-lactone + ? (20% activity compared to D-glucose); Arthrobacter globiformis, Arthrobacter globiformis C224 [Xue 2015]
- D-galactose + oxidized N-methylphenazonium methyl sulfate -> D-galactono-1,5-lactone + reduced N-methylphenazonium methyl sulfate; Acinetobacter calcoaceticus [Oubrie 1999b]
- D-galactose + phenazine methosulfate -> D-galactono-1,5-lactone + reduced phenazine methosulfate; Thermus thermophilus [Kim 2016]
- D-galactose + pyrroloquinoline quinone -> D-galactono-1,5-lactone + pyrroloquinoline quinol; Escherichia coli, Acinetobacter calcoaceticus [Dokter 1986, Dokter 1987, Cozier 1999, Igarashi 1999]
- D-galactose + pyrroloquinoline quinone -> D-galactono-1,5-lactone + pyrroloquinoline quinol (30% of the activity with D-glucose); Acinetobacter calcoaceticus, Acinetobacter calcoaceticus LMD 79.41 [Dokter 1986]
- D-galactose + pyrroloquinoline quinone -> D-galactono-1,5-lactone + pyrroloquinoline quinol (6.5% of the activity with D-glucose); Pseudomonas fluorescens [Matsushita 1982a]
- D-galactose + ubiquinone -> ?; Acinetobacter calcoaceticus [Hamamatsu 2006]
- D-galactose + ubiquinone -> ? (low activity); Acinetobacter calcoaceticus [Stredansky 2013]
- D-galactose + ubiquinone -> D-galactono-1,5-lactone + ubiquinol; Escherichia coli, Acinetobacter calcoaceticus, Erwinia sp., Erwinia sp. 34-1, Acinetobacter calcoaceticus L.M.D. 79.41 [James 2003, Laurinavicius 2003, Yoshida 2003]
- D-galactose + ubiquinone -> D-galactono-1,5-lactone + ubiquinol (86% activity compared to D-glucose); Gluconacetobacter diazotrophicus, Gluconacetobacter diazotrophicus PAL 5 [Sara-Paez 2015]
- D-galactose + ubiquinone -> D-galactono-1,5-lactone + ubiquinol (low activity, recombinant wild-type and mutant isozymes PQQGDH-B); Escherichia coli [Sode 2002]
- D-galactose + ubiquinone -> D-galactono-1,5-lactone + ubiquinol (recombinant isozyme PQQGDH-B); Acinetobacter calcoaceticus [Yoshida 2002]
- D-glucosamino-1,5-lactone + reduced phenazine methosulfate -> D-glucosamine + reduced phenazine methosulfate; Thermus thermophilus [Kim 2016]
- D-glucose + 1,4-naphthoquinone -> D-glucono-1,5-lactone + ?; Erwinia sp., Erwinia sp. 34-1 [Lapenaite 2004]
- D-glucose + 2,3-dichloro-1,4-naphthoquinone -> D-glucono-1,5-lactone + ? (2,3-dichloro-1,4-naphthoquinone shows low effectivity as redox mediator); Erwinia sp., Erwinia sp. 34-1 [Lapenaite 2004]
- D-glucose + 2,3-dimethoxy-5-methyl-1,4-benzoquinone -> D-glucono-1,5-lactone + ?; Escherichia coli [Iswantini 2000]
- D-glucose + 2,6-dichloroindophenol -> D-glucono-1,5-lactone + reduced 2,6-dichloroindophenol; Escherichia coli [Sashidhar 2010]
- D-glucose + 2,6-dichloroindophenol -> D-glucono-1,5-lactone + reduced 2,6-dichlorophenolindophenol; Pyrobaculum aerophilum [Sakuraba 2010]
- D-glucose + 2,6-dichlorophenol-indophenol -> D-glucono-1,5-lactone + ?; Escherichia coli, Acinetobacter calcoaceticus, Gluconobacter oxydans, Pseudomonas fluorescens [Dokter 1986, Matsushita 1989a, Matsushita 1989b, Matsushita 1982b, Ameyama 1981, Elias 2001, Yamada 1993, Heuberger 2000, Iswantini 2000, Igarashi 1999, Oubrie 1999b]
- D-glucose + 2,6-dichlorophenolindolphenol -> D-glucono-1,5-lactone + ?; Acinetobacter calcoaceticus, Acinetobacter calcoaceticus LMD79.41 [Okuda 2004, Koh 2003, Tanaka 2005, Igarashi 2004b]
- D-glucose + 2,6-dichlorophenolindolphenol -> D-glucono-1,5-lactone + ? (best substrate); Acinetobacter calcoaceticus [Igarashi 2004a]
- D-glucose + 2,6-dichlorophenolindophenol -> ? + reduced 2,6-dichlorophenolindophenol; Pseudomonas fluorescens, Pseudomonas aeruginosa, Pseudomonas aeruginosa P4 [Buch 2008]
- D-glucose + 2,6-dichlorophenolindophenol -> D-glucono-1,5-lactone + reduced 2,6-dichlorophenolindophenol; Pseudomonas taetrolens [Oh 2020]
- D-glucose + 2,6-dichlorophenolindophenol -> D-glucono-1,5-lactone + reduced 2,6-dichlorophenolindophenol (100% activity); Sorangium cellulosum, Sorangium cellulosum So ce56 [Hofer 2011]
- D-glucose + 2-methyl-6-methoxy-1,4-benzoquinone -> D-glucono-1,5-lactone + ?; Erwinia sp., Erwinia sp. 34-1 [Lapenaite 2004]
- D-glucose + 4-(4-ferrocenylimino-methyl)phenol -> D-glucono-1,5-lactone + ?; Acinetobacter calcoaceticus, Acinetobacter calcoaceticus L.M.D. 79.41 [Laurinavicius 2003]
- D-glucose + 4-(4-ferrocenylimino-methyl)phenol <=> D-glucono-1,5-lactone + ?; Erwinia sp., Erwinia sp. 34-1 [Laurinavicius 2003]
- D-glucose + 4-ferrocenylnitrophenol -> D-glucono-1,5-lactone + ?; Acinetobacter calcoaceticus, Erwinia sp., Erwinia sp. 34-1 [Laurinavicius 2003]
- D-glucose + 4-ferrocenylphenol -> D-glucono-1,5-lactone + ?; Acinetobacter calcoaceticus, Erwinia sp. [Laurinavicius 2003]
- D-glucose + 9,10-phenanthrenequinone -> D-glucono-1,5-lactone + ? (9,10-phenanthrenequinone shows low effectivity as redox mediator); Erwinia sp. [Lapenaite 2004]
- D-glucose + decylubiquinone -> D-glucono-1,5-lactone + decylubiquinol; Gluconacetobacter diazotrophicus [Sara-Paez 2015]
- D-glucose + ferricyanide -> D-glucono-1,5-lactone + ferrocyanide; Pseudomonas fluorescens, Gluconobacter oxydans, Escherichia coli [Matsushita 1982a, Ameyama 1981, Iswantini 2000]
- D-glucose + ferricyanide -> D-glucono-1,5-lactone + ferrocyanide (D-glucose is the preferred substrate); Arthrobacter globiformis, Arthrobacter globiformis C224 [Xue 2015]
- D-glucose + N,N,N,N-tetramethyl-o-phenylenediamine <=> ?; Pseudomonas fluorescens [Matsushita 1982a]
- D-glucose + N-ethylphenazonium ethyl sulfate -> D-glucono-1,5-lactone + ?; Acinetobacter calcoaceticus [Oubrie 1999b]
- D-glucose + N-methylphenazonium methyl sulfate -> D-glucono-1,5-lactone + ? (D-glucose is the preferred substrate); Arthrobacter globiformis [Xue 2015]
- D-glucose + oxidized 2,6-dichlorophenolindophenol -> D-glucono-1,5-lactone + reduced 2,6-dichlorophenolindophenol; Serratia marcescens, Serratia marcescens CTM 50650, Pseudomonas putida, Pseudomonas putida KT 2240 [Ben Farhat 2013, An 2016]
- D-glucose + oxidized N-methylphenazonium methyl sulfate -> D-glucono-1,5-lactone + reduced N-methylphenazonium methyl sulfate; Acinetobacter calcoaceticus [Oubrie 1999b]
- D-glucose + phenazine methosulfate -> ?; Gluconacetobacter diazotrophicus [Sara-Paez 2015]
- D-glucose + phenazine methosulfate -> D-glucono-1,5-lactone + ?; Gluconobacter oxydans, Acinetobacter calcoaceticus, Acinetobacter calcoaceticus LMD 79.41, Pseudomonas fluorescens, Escherichia coli [Matsushita 1989a, Matsushita 1989b, Matsushita 1989c, Matsushita 1982a, Ameyama 1981, Elias 2000, Iswantini 2000, Igarashi 1999]
- D-glucose + phenazine methosulfate -> D-glucono-1,5-lactone + reduced phenazine methosulfate; Thermus thermophilus, Thermus thermophilus HJ6 [Kim 2016]
- D-glucose + pyrroloquinoline quinone -> D-glucono-1,5-lactone + pyrroloquinoline quinol; Acinetobacter calcoaceticus, Escherichia coli, Acinetobacter calcoaceticus LMD 79.41, Gluconobacter oxydans, Acinetobacter sp., Escherichia coli YU423 [Geiger 1986, Dokter 1986, Dokter 1987, Geiger 1989, Ameyama 1981, Elias 2000, Yamada 1998, Cozier 1999, Dewanti 1998, Lau 2007, Ivnitski 2007, Mustafa 2008a, Ikebukuro 2007b]
- D-glucose + trimethyl-1,4-benzoquinone -> D-glucono-1,5-lactone + ?; Erwinia sp. [Lapenaite 2004]
- D-glucose + ubiquinone -> D-glucono-1,5-lactone + ubiquinol; Erwinia sp., Acinetobacter calcoaceticus, Escherichia coli, Erwinia sp. 34-1 [Ivanova 2003, Yamada 2003, James 2003, Lapenaite 2004, Koh 2003, Yoshida 2003, Reddy 2004, Igarashi 2004b]
- D-glucose + ubiquinone -> D-glucono-1,5-lactone + ubiquinol (assayed with the electron acceptors phenazine methosulfate and dichlorphenolindophenol); Pantoea ananatis, Pantoea ananatis SC17(0) [Andreeva 2011]
- D-glucose + ubiquinone -> D-glucono-1,5-lactone + ubiquinol (best substrate); Acinetobacter calcoaceticus, Erwinia sp., Erwinia sp. 34-1, Acinetobacter calcoaceticus L.M.D. 79.41 [Laurinavicius 2003, Igarashi 2004a]
- D-glucose + ubiquinone -> D-glucono-1,5-lactone + ubiquinol (best substrate, recombinant wild-type and mutant isozymes PQQGDH-B); Escherichia coli [Sode 2002]
- D-glucose + ubiquinone -> D-glucono-1,5-lactone + ubiquinol (highest activity); Acinetobacter calcoaceticus [Stredansky 2013]
- D-glucose + ubiquinone -> D-glucono-1,5-lactone + ubiquinol (preferred substrate, assayed with the electron acceptors phenazine methosulfate and dichlorphenolindophenol); Gluconobacter oxydans, Acinetobacter calcoaceticus, Acinetobacter calcoaceticus L.M.D. 79.41 [Meyer 2013, Yu 2012]
- D-glucose + ubiquinone -> D-glucono-1,5-lactone + ubiquinol (recombinant isozyme PQQGDH-B); Acinetobacter calcoaceticus [Yoshida 2002]
- D-glucose + ubiquinone -> D-glucono-1,5-lactone + ubiquinol (with ubiquinone-8 as minor compound, PQQ acts in electron transfer between enzyme and ubiquinone); Escherichia coli [Yamada 2003]
- D-glucose + ubiquinone Q1 -> D-glucono-1,5-lactone + ?; Acinetobacter calcoaceticus, Acinetobacter calcoaceticus LMD 79.41, Pseudomonas fluorescens [Matsushita 1989c, Matsushita 1982a]
- D-glucose + ubiquinone Q1 -> D-glucono-1,5-lactone + ubiquinol Q1; Gluconacetobacter diazotrophicus [Sara-Paez 2015]
- D-glucose + ubiquinone Q2 -> D-glucono-1,5-lactone + ?; Acinetobacter calcoaceticus, Acinetobacter calcoaceticus LMD 79.41, Pseudomonas fluorescens, Escherichia coli [Matsushita 1989c, Matsushita 1982a, Matsushita 1982b, Elias 2001]
- D-glucose + ubiquinone Q2 -> D-glucono-1,5-lactone + ubiquinol Q2; Gluconacetobacter diazotrophicus [Sara-Paez 2015]
- D-glucose + ubiquinone Q4 -> D-glucono-1,5-lactone + ?; Pseudomonas fluorescens [Matsushita 1982a, Matsushita 1982b]
- D-glucose + ubiquinone Q6 -> D-glucono-1,5-lactone + ?; Acinetobacter calcoaceticus, Acinetobacter calcoaceticus LMD 79.41, Pseudomonas fluorescens [Matsushita 1989c, Matsushita 1982a, Matsushita 1982b]
- D-glucose + ubiquinone Q9 -> D-glucono-1,5-lactone + ubiquinol Q9; Acinetobacter calcoaceticus, Pseudomonas fluorescens [Matsushita 1989c, Matsushita 1982b]
- D-glucose 6-phosphate + phenazine methosulfate -> 6-phospho-D-glucono-1,5-lactone + reduced phenazine methosulfate; Thermus thermophilus [Kim 2016]
- D-lactose + 2,6-dichlorophenolindophenol -> D-lactono-1,5-lactone + reduced 2,6-dichlorophenolindophenol (91% activity compared to D-glucose); Sorangium cellulosum, Sorangium cellulosum So ce56 [Hofer 2011]
- D-lyxose + ubiquinone -> ? (very low activity); Acinetobacter calcoaceticus [Stredansky 2013]
- D-maltose + 2,6-dichlorophenolindophenol -> D-maltono-1,5-lactone + reduced 2,6-dichlorophenolindophenol (71% activity compared to D-glucose); Sorangium cellulosum [Hofer 2011]
- D-maltose + pyrroloquinoline quinone -> ?; Acinetobacter calcoaceticus [Lau 2007]
- D-mannose + 2,6-dichloroindophenol -> D-mannono-1,5-lactone + reduced 2,6-dichlorophenolindophenol; Pyrobaculum aerophilum [Sakuraba 2010]
- D-mannose + 2,6-dichlorophenolindolphenol -> ?; Acinetobacter calcoaceticus [Igarashi 2004a]
- D-mannose + 2,6-dichlorophenolindophenol -> D-mannono-1,5-lactone + reduced 2,6-dichlorophenolindophenol (36% activity compared to D-glucose); Sorangium cellulosum [Hofer 2011]
- D-mannose + phenazine methosulfate -> D-mannono-1,5-lactone + reduced phenazine methosulfate; Thermus thermophilus [Kim 2016]
- D-mannose + pyrroloquinoline quinone -> D-mannono-1,5-lactone + pyrroloquinoline quinol; Acinetobacter calcoaceticus, Escherichia coli [Dokter 1987, Cozier 1999, Igarashi 1999]
- D-mannose + pyrroloquinoline quinone -> D-mannono-1,5-lactone + pyrroloquinoline quinol (8.6% of the activity with D-glucose); Pseudomonas fluorescens [Matsushita 1982a]
- D-mannose + pyrroloquinoline quinone -> D-mannono-1,5-lactone + pyrroloquinoline quinol (no activity); Gluconobacter oxydans [Ameyama 1981]
- D-mannose + ubiquinone -> ? (low activity); Acinetobacter calcoaceticus [Stredansky 2013]
- D-mannose + ubiquinone -> ? + ubiquinol; Escherichia coli [James 2003]
- D-mannose + ubiquinone -> ? + ubiquinol (recombinant isozyme PQQGDH-B); Acinetobacter calcoaceticus [Yoshida 2002]
- D-melibiose + pyrroloquinoline quinone -> ?; Escherichia coli [Dokter 1986, Cozier 1999]
- D-melibiose + pyrroloquinoline quinone -> ? (10% of the activity with D-glucose); Acinetobacter calcoaceticus [Dokter 1986]
- D-ribose + 2,6-dichloroindophenol -> ? + reduced 2,6-dichlorophenolindophenol; Pyrobaculum aerophilum [Sakuraba 2010]
- D-ribose + phenazine methosulfate -> D-ribono-1,4-lactone + reduced phenazine methosulfate; Thermus thermophilus [Kim 2016]
- D-ribose + pyrroloquinoline quinone -> D-ribono-1,5-lactone + pyrroloquinoline quinol; Escherichia coli [Cozier 1999]
- D-ribose + ubiquinone -> ? (low activity); Acinetobacter calcoaceticus [Stredansky 2013]
- D-ribose + ubiquinone -> ? + ubiquinol; Escherichia coli [James 2003]
- D-xylose + 2,6-dichloroindophenol -> D-xylono-1,5-lactone + reduced 2,6-dichlorophenolindophenol; Pyrobaculum aerophilum [Sakuraba 2010]
- D-xylose + 2,6-dichlorophenolindolphenol -> D-xylono-1,5-lactone + ?; Acinetobacter calcoaceticus [Igarashi 2004a]
- D-xylose + 2,6-dichlorophenolindophenol -> D-xylono-1,5-lactone + reduced 2,6-dichlorophenolindophenol (32% of the activity as compared to D-glucose); Pseudomonas taetrolens [Oh 2020]
- D-xylose + 2,6-dichlorophenolindophenol -> D-xylono-1,5-lactone + reduced 2,6-dichlorophenolindophenol (86% activity compared to D-glucose); Sorangium cellulosum [Hofer 2011]
- D-xylose + N-ethylphenazonium ethyl sulfate -> D-xylono-1,5-lactone + ?; Acinetobacter calcoaceticus [Oubrie 1999b]
- D-xylose + N-methylphenazonium methyl sulfate -> D-xylono-1,5-lactone + ? (22% activity compared to D-glucose); Arthrobacter globiformis [Xue 2015]
- D-xylose + oxidized N-methylphenazonium methyl sulfate -> D-xylono-1,5-lactone + reduced N-methylphenazonium methyl sulfate; Acinetobacter calcoaceticus [Oubrie 1999b]
- D-xylose + phenazine methosulfate -> D-xylono-1,5-lactone + reduced phenazine methosulfate; Thermus thermophilus [Kim 2016]
- D-xylose + pyrroloquinoline quinone -> D-xylono-1,5-lactone + pyrroloquinoline quinol; Escherichia coli, Acinetobacter calcoaceticus, Acinetobacter calcoaceticus LMD 79.41 [Dokter 1986, Dokter 1987, Cozier 1999, Igarashi 1999]
- D-xylose + pyrroloquinoline quinone -> D-xylono-1,5-lactone + pyrroloquinoline quinol (13% of the activity with D-glucose); Pseudomonas fluorescens [Matsushita 1982a]
- D-xylose + pyrroloquinoline quinone -> D-xylono-1,5-lactone + pyrroloquinoline quinol (20% of the activity with D-glucose); Acinetobacter calcoaceticus, Acinetobacter calcoaceticus LMD 79.41 [Dokter 1986]
- D-xylose + pyrroloquinoline quinone -> D-xylono-1,5-lactone + pyrroloquinoline quinol (no activity); Gluconobacter oxydans [Ameyama 1981]
- D-xylose + ubiquinone -> ? (low activity); Acinetobacter calcoaceticus [Stredansky 2013]
- D-xylose + ubiquinone -> D-xylono-1,5-lactone + ubiquinol; Escherichia coli, Gluconobacter oxydans [James 2003, Yoshida 2003, Meyer 2013]
- D-xylose + ubiquinone -> D-xylono-1,5-lactone + ubiquinol (40% activity compared to D-glucose); Gluconacetobacter diazotrophicus, Gluconacetobacter diazotrophicus PAL 5 [Sara-Paez 2015]
- D-xylose + ubiquinone -> D-xylono-1,5-lactone + ubiquinol (recombinant isozyme PQQGDH-B); Acinetobacter calcoaceticus [Yoshida 2002]
- ethanol + phenazine methosulfate -> acetaldehyde + reduced phenazine methosulfate; Thermus thermophilus, Thermus thermophilus HJ6 [Kim 2016]
- L-arabinose + 2,6-dichloroindophenol -> ? + reduced 2,6-dichlorophenolindophenol; Pyrobaculum aerophilum [Sakuraba 2010]
- L-arabinose + 2,6-dichlorophenolindophenol -> L-arabinono-1,5-lactone + reduced 2,6-dichlorophenolindophenol (97% activity compared to D-glucose); Sorangium cellulosum [Hofer 2011]
- L-arabinose + N-ethylphenazonium ethyl sulfate -> L-arabino-1,5-lactone + ?; Acinetobacter calcoaceticus [Oubrie 1999b]
- L-arabinose + oxidized N-methylphenazonium methyl sulfate -> L-arabino-1,5-lactone + reduced N-methylphenazonium methyl sulfate; Acinetobacter calcoaceticus [Oubrie 1999b]
- L-arabinose + phenazine methosulfate -> D-arabinono-1,5-lactone + reduced phenazine methosulfate; Thermus thermophilus [Kim 2016]
- L-arabinose + pyrroloquinoline quinone -> L-arabino-1,5-lactone + pyrroloquinoline quinol; Escherichia coli, Acinetobacter calcoaceticus, Acinetobacter calcoaceticus LMD 79.41 [Dokter 1986, Dokter 1987, Cozier 1999]
- L-arabinose + pyrroloquinoline quinone -> L-arabino-1,5-lactone + pyrroloquinoline quinol (2.8% of the activity with D-glucose); Pseudomonas fluorescens [Matsushita 1982a]
- L-arabinose + pyrroloquinoline quinone -> L-arabino-1,5-lactone + pyrroloquinoline quinol (35% of the activity with D-glucose); Acinetobacter calcoaceticus, Acinetobacter calcoaceticus LMD 79.41 [Dokter 1986]
- L-arabinose + ubiquinone -> ? (high activity); Acinetobacter calcoaceticus [Stredansky 2013]
- L-arabinose + ubiquinone -> L-arabino-1,5-lactone + ubiquinol; Escherichia coli, Acinetobacter calcoaceticus, Erwinia sp. [James 2003, Laurinavicius 2003]
- L-lyxose + pyrroloquinoline quinone -> ?; Escherichia coli [Cozier 1999]
- L-rhamnose + pyrroloquinoline quinone -> L-rhamnono-1,5-lactone + pyrroloquinoline quinol (7.5% of the activity with D-glucose); Acinetobacter calcoaceticus [Dokter 1986]
- L-rhamnose + pyrroloquinoline quinone -> L-rhamnono-1,5-lactone + pyrroloquinoline quinol (no activity); Gluconobacter oxydans [Ameyama 1981]
- lactose + 2,6-dichlorophenol-indophenol -> ?; Acinetobacter calcoaceticus [Heuberger 2000]
- lactose + 2,6-dichlorophenolindolphenol -> ?; Acinetobacter calcoaceticus, Acinetobacter calcoaceticus LMD79.41 [Okuda 2004, Igarashi 2004a, Koh 2003, Igarashi 2004b]
- lactose + 2,6-dichlorophenolindophenol -> lactono-1,5-lactone + reduced 2,6-dichlorophenolindophenol (40% of the activity as compared to D-glucose); Pseudomonas taetrolens [Oh 2020]
- lactose + pyrroloquinoline quinone -> ?; Acinetobacter calcoaceticus [Igarashi 1999]
- lactose + pyrroloquinoline quinone -> ? (65% of the activity with D-glucose); Acinetobacter calcoaceticus, Acinetobacter calcoaceticus LMD 79.41 [Dokter 1986]
- lactose + pyrroloquinoline quinone -> ? (no activity); Gluconobacter oxydans [Ameyama 1981]
- lactose + ubiquinone -> ?; Acinetobacter calcoaceticus [Hamamatsu 2006, Stredansky 2013]
- lactose + ubiquinone -> ? + ubiquinol; Escherichia coli, Acinetobacter calcoaceticus [Sode 1999, Sode 2002, Laurinavicius 2003, Yoshida 2003]
- lactose + ubiquinone -> ? + ubiquinol (recombinant isozyme PQQGDH-B); Acinetobacter calcoaceticus [Yoshida 2002]
- maltose + 2,6-dichloroindophenol -> maltono-1,5-lactone + reduced 2,6-dichlorophenolindophenol; Pyrobaculum aerophilum [Sakuraba 2010]
- maltose + 2,6-dichlorophenolindolphenol -> ?; Acinetobacter calcoaceticus, Acinetobacter calcoaceticus LMD79.41 [Okuda 2004, Igarashi 2004a, Koh 2003, Igarashi 2004b]
- maltose + 2,6-dichlorophenolindophenol -> maltono-1,5-lactone + reduced 2,6-dichlorophenolindophenol (91% of the activity as compared to D-glucose); Pseudomonas taetrolens [Oh 2020]
- maltose + N-methylphenazonium methyl sulfate -> maltono-1,5-lactone + ? (17% activity compared to D-glucose); Arthrobacter globiformis [Xue 2015]
- maltose + phenazine methosulfate -> D-maltono-1,5-lactone + reduced phenazine methosulfate; Thermus thermophilus [Kim 2016]
- maltose + pyrroloquinoline quinone -> ?; Pseudomonas fluorescens, Acinetobacter calcoaceticus [Matsushita 1982b, Igarashi 1999]
- maltose + pyrroloquinoline quinone -> ? (3.2% of the activity with D-glucose); Pseudomonas fluorescens [Matsushita 1982a]
- maltose + pyrroloquinoline quinone -> ? (5% of the activity with D-glucose); Gluconobacter oxydans [Ameyama 1981]
- maltose + pyrroloquinoline quinone -> ? (90% of the activity with D-glucose); Acinetobacter calcoaceticus [Dokter 1986]
- maltose + ubiquinone -> ?; Acinetobacter calcoaceticus [Hamamatsu 2006, Stredansky 2013]
- maltose + ubiquinone -> ? + ubiquinol; Escherichia coli, Acinetobacter calcoaceticus [Sode 2002, Laurinavicius 2003, Yoshida 2003, Southall 2006]
- maltose + ubiquinone -> ? + ubiquinol (recombinant isozyme PQQGDH-B); Acinetobacter calcoaceticus [Yoshida 2002]
- maltotriose + 2,6-dichlorophenolindophenol <=> ?; Escherichia coli [Southall 2006]
- maltotriose + phenazine methosulfate -> D-maltotriono-1,5-lactone + reduced phenazine methosulfate; Thermus thermophilus [Kim 2016]
- mannitol + phenazine methosulfate -> ?; Thermus thermophilus [Kim 2016]
- melibiose + 2,6-dichlorophenol-indophenol -> ?; Acinetobacter calcoaceticus [Heuberger 2000]
- melibiose + ubiquinone -> ? (low activity); Acinetobacter calcoaceticus [Stredansky 2013]
- methanol + phenazine methosulfate -> formaldehyde + reduced phenazine methosulfate; Thermus thermophilus, Thermus thermophilus HJ6 [Kim 2016]
- phenazine methosulfate + 2,6-dichlorophenol indophenol -> ?; Escherichia coli, Escherichia coli YU423 [Mustafa 2008a]
- sucrose + 2,6-dichlorophenolindophenol -> ? + reduced 2,6-dichlorophenolindophenol (30% of the activity as compared to D-glucose); Pseudomonas taetrolens [Oh 2020]
- xylitol + phenazine methosulfate -> ?; Thermus thermophilus [Kim 2016]

References:
[Geiger 1986] Geiger, O.; Goerisch, H. Crystalline quinoprotein glucose dehydrogenase from Acinetobacter calcoaceticus (1986), Biochemistry, 25, 6043-6048.
[Dokter 1986] Dokter, P.; Frank, J.; Duine, J.A. Purification and characterization of quinoprotein glucose dehydrogenase from Acinetobacter calcoaceticus L.M.D. 79.41 (1986), Biochem. J., 239, 163-167.
[Dokter 1987] Dokter, P.; Pronk, J.T.; van Schie, B.J.; van Dijken, J.P.; Duine, J.A. The in vivo and in vitro substrate specificity of quinoprotein glucose dehydrogenase of Acinetobacter calcoaceticus LMD79.41 (1987), FEMS Microbiol. Lett., 43, 195-200.
[Matsushita 1989a] Matsushita, K.; Shinagawa, E.; Adachi, O.; Amiyama, M. Reactivity with ubiquinone of quinoprotein D-glucose dehydrogenase from Gluconobacter suboxydans (1989), J. Biochem., 105, 633-637.
[Matsushita 1989b] Matsushita, K.; Shinagawa, E.; Adachi, O.; Ameyama, M. Quinoprotein D-glucose dehydrogenase of the Acinetobacter calcoaceticus respiratory chain: membrane-bound and soluble forms are different molecular species (1989), Biochemistry, 28, 6276-6280.
[Geiger 1989] Geiger, O.; Goerisch, H. Reversible thermal inactivation of the quinoprotein glucose dehydrogenase from Acinetobacter calcoaceticus (1989), Biochem. J., 261, 415-421.
[Matsushita 1989c] Matsushita, K.; Shinagawa, E.; Adachi, O.; Ameyama, M. Quinoprotein D-glucose dehydrogenase in Acinetobacetr calcoaceticus LMD 79.41: purification and characterization of the membrane-bound enzyme distinct from the soluble enzyme (1989), Antonie van Leeuwenhoek, 56, 63-72.
[Matsushita 1982a] Matsushita, K.; Ameyama, M. D-Glucose dehydrogenase from Pseudomonas fluorescens, membrane-bound (1982), Methods Enzymol., 89, 149-154.
[Matsushita 1982b] Matsushita, K.; Ohno, Y.; Shinagawa, E.; Adachi, O.; Ameyama, M. Membrane-bound, electron transport-linked, D-glucose dehydrogenase of Pseudomonas fluorescens. Interaction of the purified enzyme with ubiquinone or phospholipid (1982), Agric. Biol. Chem., 46, 1007-1011.
[Ameyama 1981] Ameyama, M.; Shinagawa, E.; Matsushita, K.; Adachi, O. L-Glucose dehydrogenase of Gluconobacter suboxydans: solubilization, purification and characterization (1981), Agric. Biol. Chem., 45, 851-861.
[Elias 2001] Elias, M.; Tanaka, M.; Sakai, M.; Toyama, H.; Matsushita, K.; Adachi, O.; Yamada, M. C-terminal periplasmic domain of Escherichia coli quinoprotein glucose dehydrogenase transfers electrons to ubiquinone (2001), J. Biol. Chem., 276, 48356-48361.
[Elias 2000] Elias, M.D.; Tanaka, M.; Izu, H.; Matsushita, K.; Adachi, O.; Yamada, M. Functions of amino acid residues in the active site of Escherichia coli pyrroloquinoline quinone-containing quinoprotein glucose dehydrogenase (2000), J. Biol. Chem., 275, 7321-7326.
[Yamada 1998] Yamada, M.; Inbe, H.; Tanaka, M.; Sumi, K.; Matsushita, K.; Adachi, O. Mutant isolation of the Escherichia coli quinoprotein glucose dehydrogenase and analysis of crucial residues Asp-730 and His-775 for its function (1998), J. Biol. Chem., 273, 22021-22027.
[Yamada 1993] Yamada, M.; Sumi, K.; Matsushita, K.; Adachi, O.; Yamada, Y. Topological analysis of quinoprotein glucose dehydrogenase in Escherichia coli and its ubiquinone-binding site (1993), J. Biol. Chem., 268, 12812-12817.
[Sode 1999] Sode, K.; Shirahane, M.; Yoshida, H. Construction and characterization of a linked-dimeric pyrroloquinoline quinone glucose dehydrogenase (1999), Biotechnol. Lett., 21, 707-710.
[Cozier 1999] Cozier, G.E.; Salleh, R.A.; Anthony, C. Characterization of the membrane quinoprotein glucose dehydrogenase from Escherichia coli and characterization of a site-directed mutant in which histidine-262 has been changed to tyrosine (1999), Biochem. J., 340, 639-647.
[Heuberger 2000] Heuberger, E.H.M.L.; Poolman, B. A spectroscopic assay for the analysis of carbohydrate transport reactions (2000), Eur. J. Biochem., 267, 228-234.
[Iswantini 2000] Iswantini, D.; Kano, K.; Ikeda, T. Kinetics and thermodynamics of activation of quinoprotein glucose dehydrogenase apoenzyme in vivo and catalytic activity of the activated enzyme in Escherichia coli cells (2000), Biochem. J., 350, 917-923.
[Igarashi 1999] Igarashi, S.; Ohtera, T.; Yoshida, H.; Witarto, A.B.; Sode, K. Construction and characterization of mutant water-soluble PQQ glucose dehydrogenases with altered K(m) values--site-directed mutagenesis studies on the putative active site (1999), Biochem. Biophys. Res. Commun., 264, 820-824.
[Dewanti 1998] Dewanti, A.R.; Duine, J.A. Reconstitution of membrane.integrated quinoprotein glucose dehydrogenase apoenzyme with PQQ and the holoenzyme‘s mechanism of action (1998), Biochemistry, 37, 6810-6818.
[Oubrie 1999b] Oubrie, A.; Rozeboom, H.J.; Dijkstra, B.W. Active-site structure of the soluble quinoprotein glucose dehydrogenase complexed with methylhydrazine: A covalent cofactor-inhibitor complex (1999), Proc. Natl. Acad. Sci. USA, 96, 11787-11791.
[Sode 2002] Sode, K.; Igarashi, S.; Morimoto, A.; Yoshida, H. Construction of engineered water-soluble PQQ glucose dehydrogenase with improved substrate specificity (2002), Biocatal. Biotransform., 20, 405-412.
[Okuda 2004] Okuda, J.; Sode, K. PQQ glucose dehydrogenase with novel electron transfer ability (2004), Biochem. Biophys. Res. Commun., 314, 793-797.
[Ivanova 2003] Ivanova, E.V.; Ershov, A.Y.; Laurinavicius, V.; Meskus, R.; Ryabov, A.D. Comparative kinetic study of D-glucose oxidation by ruthenium(III) compounds catalyzed by FAD-dependent glucose oxidase and PQQ-dependent glucose dehydrogenase (2003), Biochemistry, 68, 407-415.
[Yamada 2003] Yamada, M.; Elias, M.D.; Matsushita, K.; Migita, C.T.; Adachi, O. Escherichia coli PQQ-containing quinoprotein glucose dehydrogenase: its structure comparison with other quinoproteins (2003), Biochim. Biophys. Acta, 1647, 185-192.
[James 2003] James, P.L.; Anthony, C. The metal ion in the active site of the membrane glucose dehydrogenase of Escherichia coli (2003), Biochim. Biophys. Acta, 1647, 200-205.
[Lapenaite 2004] Lapenaite, I.; Kurtinaitiene, B.; Anusevicius, Z.; Sarlauskas, J.; Bachmatova, I.; Marcinkeviciene, L.; Laurinavicius, V.; Ramanavicius, A. Some quinone derivatives as redox mediators for PQQ-dependent glucose dehydrogenase (2004), Biologia (Bratisl. ), 1, 20-22.
[Laurinavicius 2003] Laurinavicius, V.; Razumiene, J.; Kurtinaitiene, B.; Gureviciene, V.; Marcinkeviciene, L.; Bachmatova, I. Comparative characterization of soluble and membrane-bound PQQ-glucose dehydrogenases (2003), Biologia (Bratisl. ), 2, 31-34.
[Igarashi 2004a] Igarashi, S.; Hirokawa, T.; Sode, K. Engineering PQQ glucose dehydrogenase with improved substrate specificity. Site-directed mutagenesis studies on the active center of PQQ glucose dehydrogenase (2004), Biomol. Eng., 21, 81-89.
[Koh 2003] Koh, H.; Igarashi, S.; Sode, K. Surface charge engineering of PQQ glucose dehydrogenase for downstream processing (2003), Biotechnol. Lett., 25, 1695-1701.
[Yoshida 2003] Yoshida, H.; Yagi, Y.; Ikebukuro, K.; Sode, K. Improved substrate specificity of water-soluble pyrroloquinoline quinone glucose dehydrogenase by a peptide ligand (2003), Biotechnol. Lett., 25, 301-305.
[Tanaka 2005] Tanaka, S.; Igarashi, S.; Ferri, S.; Sode, K. Increasing stability of water-soluble PQQ glucose dehydrogenase by increasing hydrophobic interaction at dimeric interface (2005), BMC Biochem., 6, 1.
[Yoshida 2002] Yoshida, H.; Araki, N.; Tomisaka, A.; Sode, K. Secretion of water soluble pyrroloquinoline quinone glucose dehydrogenase by recombinant Pichia pastoris (2002), Enzyme Microb. Technol., 30, 312-318.
[Reddy 2004] Reddy, S.Y.; Bruice, T.C. Mechanism of glucose oxidation by quinoprotein soluble glucose dehydrogenase: insights from molecular dynamics studies (2004), J. Am. Chem. Soc., 126, 2431-2438.
[Igarashi 2004b] Igarashi, S.; Sode, K. Construction and characterization of heterodimeric soluble quinoprotein glucose dehydrogenase (2004), J. Biochem. Biophys. Methods, 61, 331-338.
[Hamamatsu 2006] Hamamatsu, N.; Suzumura, A.; Nomiya, Y.; Sato, M.; Aita, T.; Nakajima, M.; Husimi, Y.; Shibanaka, Y. Modified substrate specificity of pyrroloquinoline quinone glucose dehydrogenase by biased mutation assembling with optimized amino acid substitution (2006), Appl. Microbiol. Biotechnol., 73, 607-617.
[Southall 2006] Southall, S.M.; Doel, J.J.; Richardson, D.J.; Oubrie, A. Soluble aldose sugar dehydrogenase from Escherichia coli: a highly exposed active site conferring broad substrate specificity (2006), J. Biol. Chem., 281, 30650-30659.
[Lau 2007] Lau, C.; Borgmann, S.; Maciejewska, M.; Ngounou, B.; Gruendler, P.; Schuhmann, W. Improved specificity of reagentless amperometric PQQ-sGDH glucose biosensors by using indirectly heated electrodes (2007), Biosens. Bioelectron., 22, 3014-3020.
[Ivnitski 2007] Ivnitski, D.; Atanassov, P.; Apblett, C. Direct bioelectrocatalysis of PQQ-dependent glucose dehydrogenase (2007), Electroanalysis, 19, 1562-1568.
[Mustafa 2008a] Mustafa, G.; Ishikawa, Y.; Kobayashi, K.; Migita, C.T.; Elias, M.; Nakamura, S.; Tagawa, S.; Yamada, M. Amino acid residues interacting both with the bound quinone and coenzyme, pyrroloquinoline quinone, in Escherichia coli membrane-bound glucose dehydrogenase (2008), J. Biol. Chem., 283, 22215-22221.
[Ikebukuro 2007b] Ikebukuro, K.; Takase, M.; Sode, K. Selection of DNA aptamers that inhibit enzymatic activity of PQQGDH and its application (2007), Nucleic Acids Symp. Ser., 51, 403-404.
[Buch 2008] Buch, A.; Archana, G.; Naresh Kumar, G. Metabolic channeling of glucose towards gluconate in phosphate-solubilizing Pseudomonas aeruginosa P4 under phosphorus deficiency (2008), Res. Microbiol., 159, 635-642.
[Sakuraba 2010] Sakuraba, H.; Yokono, K.; Yoneda, K.; Watanabe, A.; Asada, Y.; Satomura, T.; Yabutani, T.; Motonaka, J.; Ohshima, T. Catalytic properties and crystal structure of quinoprotein aldose sugar dehydrogenase from hyperthermophilic archaeon Pyrobaculum aerophilum (2010), Arch. Biochem. Biophys., 502, 81-88.
[Sashidhar 2010] Sashidhar, B.; Inampudi, K.K.; Guruprasad, L.; Kondreddy, A.; Gopinath, K.; Podile, A.R. Highly conserved Asp-204 and Gly-776 are important for activity of the quinoprotein glucose dehydrogenase of Escherichia coli and for mineral phosphate solubilization (2010), J. Mol. Microbiol. Biotechnol., 18, 109-119.
[Hofer 2011] Hofer, M.; Boensch, K.; Greiner-Stoeffele, T.; Ballschmiter, M. Characterization and engineering of a novel pyrroloquinoline quinone dependent glucose dehydrogenase from Sorangium cellulosum So ce56 (2011), Mol. Biotechnol., 47, 253-261.
[Meyer 2013] Meyer, M.; Schweiger, P.; Deppenmeier, U. Effects of membrane-bound glucose dehydrogenase overproduction on the respiratory chain of Gluconobacter oxydans (2013), Appl. Microbiol. Biotechnol., 97, 3457-3466.
[Yu 2012] Yu, Y.; Wei, P.; Zhu, X.; Huang, L.; Cai, J.; Xu, Z. High-level production of soluble pyrroloquinoline quinone-dependent glucose dehydrogenase in Escherichia coli (2012), Eng. Life Sci., 12, 574-582.
[Andreeva 2011] Andreeva, I.G.; Golubeva, L.I.; Kuvaeva, T.M.; Gak, E.R.; Katashkina, J.I.; Mashko, S.V. Identification of Pantoea ananatis gene encoding membrane pyrroloquinoline quinone (PQQ)-dependent glucose dehydrogenase and pqqABCDEF operon essential for PQQ biosynthesis (2011), FEMS Microbiol. Lett., 318, 55-60.
[Ben Farhat 2013] Ben Farhat, M.; Fourati, A.; Chouayekh, H. Coexpression of the pyrroloquinoline quinone and glucose dehydrogenase genes from Serratia marcescens CTM 50650 conferred high mineral phosphate-solubilizing ability to Escherichia coli (2013), Appl. Biochem. Biotechnol., 170, 1738-1750.
[Stredansky 2013] Stredansky, M.; Monosik, R.; Mastihuba, V.; Sturdik, E. Monitoring of PQQ-dependent glucose dehydrogenase substrate specificity for its potential use in biocatalysis and bioanalysis (2013), Appl. Biochem. Biotechnol., 171, 1032-1041.
[An 2016] An, R.; Moe, L.A. Regulation of pyrroloquinoline quinone-dependent glucose dehydrogenase activity in the model rhizosphere-dwelling bacterium Pseudomonas putida KT2440 (2016), Appl. Environ. Microbiol., 82, 4955-4964.
[Xue 2015] Xue, Q.; Wei, Z.; Sun, W.; Cui, F.; Yu, S.; Zhou, Q.; Liu, J. 2-Keto-D-gluconate-yielding membrane-bound D-glucose dehydrogenase from Arthrobacter globiformis C224: purification and characterization (2015), Molecules, 20, 846-862.
[Sara-Paez 2015] Sara-Paez, M.; Contreras-Zentella, M.; Gomez-Manzo, S.; Gonzalez-Valdez, A.A.; Gasca-Licea, R.; Mendoza-Hernandez, G.; Escamilla, J.E.; Reyes-Vivas, H. Purification and characterization of the membrane-bound quinoprotein glucose dehydrogenase of Gluconacetobacter diazotrophicus PAL 5 (2015), Protein J., 34, 48-59.
[Kim 2016] Kim, H.; Wang, J.; Lee, J.; Park, A.; Park, H.; Jeon, S. Biochemical and structural characterization of quinoprotein aldose sugar dehydrogenase from Thermus thermophilus HJ6 Mutational analysis of Tyr156 in the substrate-binding site (2016), Arch. Biochem. Biophys., 608, 20-26 .
[Oh 2020] Oh, Y.R.; Jang, Y.A.; Lee, S.S.; Kim, J.H.; Hong, S.H.; Han, J.J.; Eom, G.T. Enhancement of lactobionic acid productivity by homologous expression of quinoprotein glucose dehydrogenase in Pseudomonas taetrolens (2020), J. Agric. Food Chem., 68, 12336-12344 .